Curated chemical-gene interactions, Comparative Toxicogenomics Database
Organism: Mus musculus

Effects on cell and tissue processes:
- [Diquat affects carbohydrate metabolic process] which results in decreased abundance of the compound, in Kidney (PMID 36851058)

Compound: 1-deoxylulose 5-phosphate (MeSH C109460)
